OR8U1 (olfactory receptor, family 8, subfamily U, member 1)
Signalling relations curated in SPIKE. Organism: Homo sapiens.

- Member of: Olfactory receptors-F8 (family)